# uncharacterized protein
KEGG ortholog K09891

## Functional classification
  KEGG Orthology (KO) > Not Included in Pathway or Brite > Poorly characterized > Function unknown

## Genes in model organisms
  Escherichia coli K-12 MG1655: yjaG

## Cross-references
  COG: COG3068
